T-box(Met) regulon
Clostridium bartlettii DSM 16795, RegPrecise 3

Biological process: Amino acid metabolism
Effector: Met-tRNA
Regulator family: RF00230
Regulog: T-box(Met) - Clostridiaceae
Regulator type: RNA regulatory element
Size: 1 genes in 1 operons
Method: comparative genomics reconstruction; positions are relative to the first gene's start codon

Regulated operons:
Operon metS
  Element: TAAAAGCAATGAAGA... at -267 (score 132.7)
  metS (CLOBAR_02505): Methionyl-tRNA synthetase (EC 6.1.1.10)
